Curated chemical-gene interactions, Comparative Toxicogenomics Database
Organism: Gallus gallus

The compound results in increased expression of mRNA:
- SLC39A1 (PMID 31654707)

Interactions in context:
- [the compound co-treated with Iron] results in increased expression of IL8L1 mRNA (PMID 31654707)
- [the compound co-treated with Zinc] results in increased expression of IL8L1 mRNA (PMID 31654707)
- [the compound co-treated with Iron] results in increased expression of LITAF mRNA (PMID 31654707)
- [the compound co-treated with Zinc] results in increased expression of LITAF mRNA (PMID 31654707)
- [the compound co-treated with Iron] results in increased expression of SLC11A2 mRNA (PMID 31654707)
- [the compound co-treated with Zinc] results in increased expression of SLC11A2 mRNA (PMID 31654707)
- [the compound co-treated with Iron] results in increased expression of SLC39A1 mRNA (PMID 31654707)
- [the compound co-treated with Zinc] results in increased expression of SLC39A1 mRNA (PMID 31654707)
- [the compound co-treated with Iron] results in increased expression of SLC40A1 mRNA (PMID 31654707)
- [the compound co-treated with Zinc] results in increased expression of SLC40A1 mRNA (PMID 31654707)
- [the compound co-treated with Iron] results in increased expression of SLC5A1 mRNA (PMID 31654707)
- [the compound co-treated with Zinc] results in increased expression of SLC5A1 mRNA (PMID 31654707)

Compound: titanium dioxide (MeSH C009495)
